An enzyme

Reaction:
- Fe-coproporphyrin III + 2 H2O2 = protoheme + 2 CO2 + 4 H2O (overall reaction)
- (1a) Fe-coproporphyrin III + H2O2 = harderoheme III + CO2 + 2 H2O
- (1b) harderoheme III + H2O2 = protoheme + CO2 + 2 H2O

Reactions in KEGG:
- Fe-coproporphyrin III + 2 Hydrogen peroxide <=> Heme + 2 CO2 + 4 H2O (R11522)
- Fe-coproporphyrin III + Hydrogen peroxide <=> Harderoheme III + CO2 + 2 H2O (R12454)
- Harderoheme III + Hydrogen peroxide <=> Heme + CO2 + 2 H2O (R12455)

Substrates:
- Fe-coproporphyrin III; H2O2; harderoheme III

Products:
- protoheme; CO2; H2O; harderoheme III

Pathways:
- Porphyrin metabolism (map00860)
- Metabolic pathways (map01100)
- Biosynthesis of secondary metabolites (map01110)

This enzyme is hydrogen peroxide-dependent heme synthase.
EC 1.3.98.5
Class: Oxidoreductases > Acting on the CH-CH group of donors > With other, known, physiological acceptors
Systematic name: Fe-coproporphyrin III:hydrogen peroxide oxidoreductase (decarboxylating)
Also called: coproheme III oxidative decarboxylase; hemQ (gene name)

Comment:
- The enzyme participates in a heme biosynthesis pathway found in Gram-positive bacteria. The initial decarboxylation step is fast and yields the three-propanoate harderoheme isomer III. The second decarboxylation is much slower. cf. EC 1.3.98.6, SAM-dependent heme synthase.

Orthologs:
- hydrogen peroxide-dependent heme synthase (chdC, hemQ, K25033)
- hydrogen peroxide-dependent heme synthase (hemQ, K00435)

History:
- EC 1.3.98.5 created 2019

References:
- Dailey TA et al. Discovery and Characterization of HemQ: an essential heme biosynthetic pathway component. J Biol Chem 285:25978-86 (2010) PMID:20543190
- Celis AI et al. Unusual Peroxide-Dependent, Heme-Transforming Reaction Catalyzed by HemQ. Biochemistry 54:4022-32 (2015) PMID:26083961
- Hofbauer S et al. Hydrogen peroxide-mediated conversion of coproheme to heme b by HemQ-lessons from the first crystal structure and kinetic studies. FEBS J 283:4386-4401 (2016) PMID:27758026
- Celis AI et al. Structure-Based Mechanism for Oxidative Decarboxylation Reactions Mediated by Amino Acids and Heme Propionates in Coproheme Decarboxylase (HemQ). J Am Chem Soc 139:1900-1911 (2017) PMID:27936663
